A lipid-related gene of Homo sapiens (LIPID MAPS Proteome Database).

EC Number: 2.3.1.24
Summary: This gene encodes a protein that belongs to the TLC (TRAM, LAG1 and CLN8 homology domains) family of proteins. The encoded protein functions in the synthesis of ceramide, a lipid molecule that is involved in a several cellular signaling pathways. Alternate splicing results in multiple transcript variants. [provided by RefSeq, Aug 2013]
Catalytic Activity: Acyl-CoA + sphingosine = CoA + N- acylsphingosine.
Function: Dihydroceramide synthase. Catalyzes the acylation of sphingosine to form dihydroceramide, with high selectivity toward palmitoyl-CoA as acyl donor compared to stearoyl-CoA. Inhibited by fumonisin B1 (By similarity).
Pathway: Lipid metabolism; sphingolipid metabolism.
Similarity: Contains 1 homeobox DNA-binding domain.
Similarity: Contains 1 TLC (TRAM/LAG1/CLN8) domain.
Subcellular Location: Nucleus membrane {ECO
Reactome pathways: Sphingolipid de novo biosynthesis
GO function: DNA binding (IEA); sphingosine N-acyltransferase activity (IDA)
GO process: ceramide biosynthetic process (IDA); small molecule metabolic process (TAS); sphingolipid biosynthetic process (TAS); sphingolipid metabolic process (TAS)
GO component: endoplasmic reticulum membrane (TAS); integral component of membrane (IEA); nucleus (IEA)
Domains: Homeobox domain; Homeodomain-like; Longevity assurance, LAG1/LAC1; TRAM/LAG1/CLN8 homology domain

This is CERS5, ceramide synthase 5 (Homo sapiens).